EC 1.1.1.337: L-2-hydroxycarboxylate dehydrogenase (NAD+) (BRENDA) (part 1 of 2)
Reaction: a (2S)-2-hydroxycarboxylate + NAD+ = a 2-oxocarboxylate + NADH + H+
Class: Oxidoreductases > Acting on the CH-OH group of donors > With NAD+ or NADP+ as acceptor
Synonyms: (R)-sulfolactate dehydrogenase, ComC, L-2-hydroxyacid dehydrogenase, L-2-hydroxyacid dehydrogenase (NAD+), L-2-hydroxyisocaproate dehydrogenase, L-HicDH, L-hydroxyisocaproate dehydrogenase, L-sulfolactate dehydrogenase, MDH I, MJ1425, sulfolactate dehydrogenase
BRENDA pathways: C4 and CAM-carbon fixation; L-lactaldehyde degradation; alanine metabolism; citric acid cycle; coenzyme M biosynthesis; lactate fermentation; methylaspartate cycle
KEGG pathways: Biosynthesis of secondary metabolites; Carbon fixation in photosynthetic organisms; Cysteine and methionine metabolism; Glycolysis / Gluconeogenesis; Glyoxylate and dicarboxylate metabolism; Methane metabolism; Microbial metabolism in diverse environments; Phenylalanine metabolism; Propanoate metabolism; Pyruvate metabolism; Tropane, piperidine and pyridine alkaloid biosynthesis
MetaCyc pathways: (R)-cysteate degradation; (S)-lactate fermentation to propanoate, acetate and hydrogen; Bifidobacterium shunt; C4 photosynthetic carbon assimilation cycle, NAD-ME type; L-phenylalanine degradation IV (mammalian, via side chain); L-phenylalanine degradation VI (reductive Stickland reaction); TCA cycle I (prokaryotic); TCA cycle II (plants and fungi); TCA cycle III (animals); TCA cycle IV (2-oxoglutarate decarboxylase); TCA cycle V (2-oxoglutarate synthase); TCA cycle VIII (Chlamydia); anaerobic energy metabolism (invertebrates, cytosol); coenzyme M biosynthesis I; formaldehyde assimilation I (serine pathway); gluconeogenesis I; gluconeogenesis III; glyoxylate cycle; heterolactic fermentation; incomplete reductive TCA cycle; malate/L-aspartate shuttle pathway; methylaspartate cycle; mixed acid fermentation; pyruvate fermentation to (S)-lactate; pyruvate fermentation to propanoate I; reductive TCA cycle I; reductive TCA cycle II; sulfolactate degradation I; superpathway of glucose and xylose degradation; superpathway of glyoxylate cycle and fatty acid degradation; tropane alkaloids biosynthesis

Protein in Weissella confusa: P14295 (i.e. Lactobacillus confusus) [Schütte 1984, Feil 1994, Lerch 1989, Niefind 1995, Feil 1997, Chatterjee 2005, Bao 2007]
Natural substrates and products in Weissella confusa: a 2-oxocarboxylate + NADH + H+ <=> (2S)-2-hydroxycarboxylate + NAD+ [Schütte 1984]
Substrates and products in Weissella confusa: 2-hydroxycaproate + NAD+ <=> 2-oxocaproate + NADH + H+ [Schütte 1984]; 2-hydroxyisocaproate + NAD+ <=> 2-oxoisocaproate + NADH + H+ (the initial rate of the reduction of 2-oxoisocaproate is about seven times faster than the reverse reaction, the dehydrogenation of L-2-hydroxyisocaproate, measured in buffers at the respective pH optima) [Schütte 1984]; 2-hydroxyisovalerate + NAD+ <=> 2-oxoisovalerate + NADH + H+ [Schütte 1984]; 2-hydroxyoctanoate + NAD+ -> 2-oxooctanoate + NADH + H+ [Schütte 1984]; 2-hydroxyvalerate + NAD+ <=> 2-oxovalerate + NADH + H+ [Schütte 1984]; 2-oxobutyrate + NADH + H+ <=> 2-hydroxybutyrate + NAD+ [Schütte 1984]; 2-oxocaproate + NADH + H+ <=> 2-hydroxycaproate + NAD+ [Schütte 1984, Feil 1994]; 2-oxoisocaproate + NADH + H+ <=> 2-hydroxyisocaproate + NAD+ (2-oxoisocaproate is the best substrate with the lowest KM-valus of 0.065 mM. Tthe initial rate of the reduction of 2-oxoisocaproate is about seven times faster than the reverse reaction, the dehydrogenation of L-2-hydroxyisocaproate, measured in buffers at the respective pH optima) [Schütte 1984]; 2-oxoisovalerate + NADH + H+ <=> 2-hydroxyisovalerate + NAD+ [Schütte 1984]; 2-oxooctanoate + NADH + H+ <=> 2-hydroxyoctanoate + NAD+ [Schütte 1984]; 2-oxovalerate + NADH + H+ <=> 2-hydroxyvalerate + NAD+ [Schütte 1984]; 3-phenyllactate + NAD+ <=> pyruvate + NADH + H+ [Schütte 1984]; a 2-oxocarboxylate + NADH + H+ <=> (2S)-2-hydroxycarboxylate + NAD+ (various 2-oxocarboxylic acids are stereospecifically reduced to the corresponding (S)-2-hydroxycarboxylic acids. In the reverse reaction the NAD+-dependent dehydrogenation of L-2-hydroxycarboxylic acids is observed) [Schütte 1984]; L-lactate + NAD+ <=> pyruvate + NADH + H+ [Schütte 1984]; phenylpyruvate + NADH + H+ <=> 3-phenyllactate + NAD+ [Schütte 1984, Feil 1994, Feil 1997]; pyruvate + NADH + H+ <=> L-lactate + NAD+ [Schütte 1984, Feil 1994, Feil 1997]; 4-methyl-2-oxopentanoate + NADH + H+ <=> (S)-2-hydroxy-4-methylpentanoate + NAD+ [Feil 1994]; 2-oxocaproate + NADH + H+ <=> 2-hydroxycaproate + NAD+ (2-oxocaproate is the best substrate for the wild-type enzyme) [Feil 1997]; 2-oxoisocaproate + NADH + H+ <=> 2-hydroxyisocaproate + NAD+ [Feil 1997]; broad substrate specificity, utilizes a wide range of 2-oxo acids branched at the C4 atom [Feil 1997]; oxo-tert-leucine + NADH + H+ <=> ? + NAD+ [Feil 1997]; phenylglyoxylate + NADH + H+ <=> ? + NAD+ [Feil 1997]
Cofactors in Weissella confusa: NAD+ (the enzyme requires NAD+ as a cofactor, no reaction with NADP+ in concentrations up to 3 mM) [Schütte 1984]; NADH (the enzyme requires NADH as a cofactor, no reaction with NADPH up to 0.24 mM) [Schütte 1984]
Metals and ions in Weissella confusa: at 1 mM no influence is observed with Mg2+, Ca2+, Co2+, Ni2+, and Cd2+ and very weak effects with Mn2+, Cu2+, and Zn2+ [Schütte 1984]
Inhibitors (-) in Weissella confusa: 1,10-phenanthroline (10 mM, 15% inhibition) [Schütte 1984]; 4-chloromercuribenzoate (weak inhibition) [Schütte 1984]; iodoacetamide (weak inhibition) [Schütte 1984]; iodoacetate (weak inhibition) [Schütte 1984]; KCN (weak inhibition) [Schütte 1984]; reduced glutathione (20 mM) has no effect. EDTA, 2,2'-bipyridyl in 1 mM and 10 mM final concentrations have no effect on enzymatic activity [Schütte 1984]; NADH (inhibition above 0.24 mM) [Schütte 1984]
KM in Weissella confusa: 0.06 mM for 2-oxoisocaproate (pH 7.0, 30°C) [Schütte 1984]; 0.065 mM for 2-oxoisovalerate (pH 7.0, 30°C) [Schütte 1984]; 0.1 mM for 2-oxovalerate (pH 7.0, 30°C) [Schütte 1984]; 0.1-2 mM for phenylpyruvate (pH 7.0, 30°C) [Schütte 1984]; 0.1-2 mM for 2-oxocaproate (pH 7.0, 30°C) [Schütte 1984]; 0.17 mM for 2-oxooctanoate (pH 7.0, 30°C) [Schütte 1984]; 0.45 mM for 2-oxobutyrate (pH 7.0, 30°C) [Schütte 1984]; 0.6 mM for 2-Hydroxyisovalerate (pH 8.0, 30°C) [Schütte 1984]; 0.62 mM for 2-hydroxyisocaproate (pH 8.0, 30°C) [Schütte 1984]; 0.64 mM for 3-Phenyllactate (pH 8.0, 30°C) [Schütte 1984]; 1.8 mM for 2-hydroxyvalerate (pH 8.0, 30°C) [Schütte 1984]; 1.9 mM for 2-Hydroxyoctanoate (pH 8.0, 30°C) [Schütte 1984]; 2.2 mM for 2-hydroxycaproate (pH 8.0, 30°C) [Schütte 1984]; 4.5 mM for pyruvate (pH 7.0, 30°C) [Schütte 1984]; 100 mM for L-lactate (pH 8.0, 30°C) [Schütte 1984]; 0.026 mM for phenylpyruvate (pH 7.0, 30°C, wild-type enzyme) [Feil 1994]; 0.067 mM for 4-methyl-2-oxopentanoate (pH 7.0, 30°C, wild-type enzyme) [Feil 1994]; 0.071 mM for 2-oxocaproate (pH 7.0, 30°C, mutant enzyme delP88) [Feil 1994]; 0.1-1 mM for 2-oxocaproate (pH 7.0, 30°C, wild-type enzyme) [Feil 1994]; 0.1-2 mM for phenylpyruvate (pH 7.0, 30°C, mutant enzyme delP88) [Feil 1994]; 0.17 mM for 4-methyl-2-oxopentanoate (pH 7.0, 30°C, mutant enzyme delP88) [Feil 1994]; 0.33 mM for phenylpyruvate (pH 7.0, 30°C, mutant enzyme delN87/delP88) [Feil 1994]; 0.41 mM for phenylpyruvate (pH 7.0, 30°C, mutant enzyme delN87) [Feil 1994]; 0.62 mM for 2-oxocaproate (pH 7.0, 30°C, mutant enzyme delN87/delP88) [Feil 1994]; 0.9-1 mM for 4-methyl-2-oxopentanoate (pH 7.0, 30°C, mutant enzyme delN87) [Feil 1994]; 1-4 mM for 4-methyl-2-oxopentanoate (pH 7.0, 30°C, mutant enzyme del I81/delK82) [Feil 1994]; 2 mM for 2-oxocaproate (pH 7.0, 30°C, mutant enzyme delN87) [Feil 1994]; 2-5 mM for pyruvate (pH 7.0, 30°C, mutant enzyme delN87) [Feil 1994]; 2.8 mM for phenylpyruvate (pH 7.0, 30°C, mutant enzyme del I81/delK82/delN87/delP88) [Feil 1994]; 2.8 mM for phenylpyruvate (pH 7.0, 30°C, mutant enzyme del L83) [Feil 1994]; 2.8 mM for 4-methyl-2-oxopentanoate (pH 7.0, 30°C, mutant enzyme delN87/delP88) [Feil 1994]; 3.3 mM for phenylpyruvate (pH 7.0, 30°C, mutant enzyme del I81/delK82) [Feil 1994]; 3.5 mM for pyruvate (pH 7.0, 30°C, wild-type enzyme) [Feil 1994]; 5 mM for 2-oxocaproate (pH 7.0, 30°C, mutant enzyme delK82) [Feil 1994]; 5.8 mM for phenylpyruvate (pH 7.0, 30°C, mutant enzyme del I81) [Feil 1994]
KM in Weissella confusa: 6.4 mM for 2-oxocaproate (pH 7.0, 30°C, mutant enzyme del L83) [Feil 1994]; 9.3 mM for pyruvate (pH 7.0, 30°C, mutant enzyme del I81) [Feil 1994]; 11 mM for 4-methyl-2-oxopentanoate (pH 7.0, 30°C, mutant enzyme del L83) [Feil 1994]; 18 mM for 4-methyl-2-oxopentanoate (pH 7.0, 30°C, mutant enzyme del I81) [Feil 1994]; 18 mM for 2-oxocaproate (pH 7.0, 30°C, mutant enzyme del I81) [Feil 1994]; 19 mM for 2-oxocaproate (pH 7.0, 30°C, mutant enzyme del I81/delK82/delN87/delP88) [Feil 1994]; 19 mM for phenylpyruvate (pH 7.0, 30°C, mutant enzyme delK82) [Feil 1994]; 27 mM for pyruvate (pH 7.0, 30°C, mutant enzyme delN87/delP88) [Feil 1994]; 30 mM for pyruvate (pH 7.0, 30°C, mutant enzyme del I81/delK82/delN87/delP88) [Feil 1994]; 43 mM for 4-methyl-2-oxopentanoate (pH 7.0, 30°C, mutant enzyme del I81/delK82/delN87/delP88) [Feil 1994]; 50 mM for pyruvate (pH 7.0, 30°C, mutant enzyme delP88) [Feil 1994]; 62 mM for 2-oxocaproate (pH 7.0, 30°C, mutant enzyme del I81/delK82) [Feil 1994]; 110 mM for 4-methyl-2-oxopentanoate (pH 7.0, 30°C, mutant enzyme delK82) [Feil 1994]; 140 mM for pyruvate (pH 7.0, 30°C, mutant enzyme del I81/delK82) [Feil 1994]; 200 mM for pyruvate (pH 7.0, 30°C, mutant enzyme delK82) [Feil 1994]
kcat in Weissella confusa: 0.004 s-1 for pyruvate (pH 7.0, 30°C, mutant enzyme del I81/delK82/delN87/delP88) [Feil 1994]; 0.03 s-1 for pyruvate (pH 7.0, 30°C, mutant enzyme del I81/delK82) [Feil 1994]; 0.23 s-1 for pyruvate (pH 7.0, 30°C, mutant enzyme del I81) [Feil 1994]; 0.63 s-1 for 2-oxocaproate (pH 7.0, 30°C, mutant enzyme del I81) [Feil 1994]; 0.76 s-1 for pyruvate (pH 7.0, 30°C, mutant enzyme delK82) [Feil 1994]; 1.7 s-1 for 4-methyl-2-oxopentanoate (pH 7.0, 30°C, mutant enzyme del I81) [Feil 1994]; 8 s-1 for phenylpyruvate (pH 7.0, 30°C, mutant enzyme del I81) [Feil 1994]; 13 s-1 for 2-oxocaproate (pH 7.0, 30°C, mutant enzyme del I81/delK82/delN87/delP88) [Feil 1994]; 15 s-1 for pyruvate (pH 7.0, 30°C, mutant enzyme delN87) [Feil 1994]; 17 s-1 for pyruvate (pH 7.0, 30°C, mutant enzyme delN87/delP88) [Feil 1994]; 20 s-1 for 2-oxocaproate (pH 7.0, 30°C, mutant enzyme del I81/delK82) [Feil 1994]; 25 s-1 for 4-methyl-2-oxopentanoate (pH 7.0, 30°C, mutant enzyme del I81/delK82) [Feil 1994]; 39 s-1 for 4-methyl-2-oxopentanoate (pH 7.0, 30°C, mutant enzyme del I81/delK82/delN87/delP88) [Feil 1994]; 40 s-1 for 2-oxocaproate (pH 7.0, 30°C, mutant enzyme delK82) [Feil 1994]; 46 s-1 for pyruvate (pH 7.0, 30°C, mutant enzyme delP88) [Feil 1994]; 90 s-1 for pyruvate (pH 7.0, 30°C, wild-type enzyme) [Feil 1994, Feil 1997]; 280 s-1 for phenylpyruvate (pH 7.0, 30°C, mutant enzyme delK82) [Feil 1994]; 490 s-1 for 4-methyl-2-oxopentanoate (pH 7.0, 30°C, mutant enzyme delP88) [Feil 1994]; 620 s-1 for 2-oxocaproate (pH 7.0, 30°C, mutant enzyme delP88) [Feil 1994]; 750 s-1 for phenylpyruvate (pH 7.0, 30°C, mutant enzyme delP88) [Feil 1994]; 920 s-1 for 4-methyl-2-oxopentanoate (pH 7.0, 30°C, mutant enzyme delK82) [Feil 1994]; 1000 s-1 for 2-oxocaproate (pH 7.0, 30°C, mutant enzyme del L 83) [Feil 1994]; 1200 s-1 for phenylpyruvate (pH 7.0, 30°C, mutant enzyme del L 83) [Feil 1994]; 2400 s-1 for 4-methyl-2-oxopentanoate (pH 7.0, 30°C, wild-type enzyme) [Feil 1994]; 2600 s-1 for phenylpyruvate (pH 7.0, 30°C, mutant enzyme del I81/delK82) [Feil 1994]; 4200 s-1 for 4-methyl-2-oxopentanoate (pH 7.0, 30°C, mutant enzyme del L 83) [Feil 1994]; 4400 s-1 for 2-oxocaproate (pH 7.0, 30°C, mutant enzyme delN87) [Feil 1994]; 7300 s-1 for phenylpyruvate (pH 7.0, 30°C, wild-type enzyme) [Feil 1994, Feil 1997]; 12000 s-1 for phenylpyruvate (pH 7.0, 30°C, mutant enzyme del I81/delK82/delN87/delP88) [Feil 1994]; 15000 s-1 for 4-methyl-2-oxopentanoate (pH 7.0, 30°C, mutant enzyme delN87) [Feil 1994]
kcat in Weissella confusa: 19000 s-1 for phenylpyruvate (pH 7.0, 30°C, mutant enzyme delN87) [Feil 1994]; 21000 s-1 for 2-oxocaproate (pH 7.0, 30°C, mutant enzyme delN87/delP88) [Feil 1994]; 89000 s-1 for phenylpyruvate (pH 7.0, 30°C, mutant enzyme delN87/delP88) [Feil 1994]; 360000 s-1 for 2-oxocaproate (pH 7.0, 30°C, wild-type enzyme) [Feil 1994, Feil 1997]; 520000 s-1 for 4-methyl-2-oxopentanoate (pH 7.0, 30°C, mutant enzyme delN87/delP88) [Feil 1994]; 0.07 s-1 for oxo-tert-leucine (pH 7.0, 30°C, mutant enzyme F236S) [Feil 1997]; 0.075 s-1 for oxo-tert-leucine (pH 7.0, 30°C, mutant enzyme L239M/T245A) [Feil 1997]; 0.1 s-1 for pyruvate (pH 7.0, 30°C, mutant enzyme F236V) [Feil 1997]; 0.1 s-1 for phenylglyoxylate (pH 7.0, 30°C, mutant enzyme L239M/T245A) [Feil 1997]; 0.2 s-1 for phenylglyoxylate (pH 7.0, 30°C, mutant enzyme F236V) [Feil 1997]; 0.2 s-1 for oxo-tert-leucine (pH 7.0, 30°C, mutant enzyme G234V/G235D) [Feil 1997]; 0.2 s-1 for pyruvate (pH 7.0, 30°C, mutant enzyme L239W) [Feil 1997]; 0.3 s-1 for oxo-tert-leucine (pH 7.0, 30°C, mutant enzyme L239A) [Feil 1997]; 0.4 s-1 for oxo-tert-leucine (pH 7.0, 30°C, mutant enzyme L239M) [Feil 1997]; 0.9 s-1 for pyruvate (pH 7.0, 30°C, mutant enzyme L239A) [Feil 1997]; 1.3 s-1 for phenylglyoxylate (pH 7.0, 30°C, mutant enzyme T245A) [Feil 1997]; 2-8 s-1 for 2-oxoisocaproate (pH 7.0, 30°C, mutant enzyme L239M/T245A) [Feil 1997]; 6.58 s-1 for 2-oxocaproate (pH 7.0, 30°C, mutant enzyme L239M/T245A) [Feil 1997]; 9.5 s-1 for phenylglyoxylate (pH 7.0, 30°C, mutant enzyme F236S) [Feil 1997]; 20 s-1 for pyruvate (pH 7.0, 30°C, mutant enzyme F236S) [Feil 1997]; 20 s-1 for phenylglyoxylate (pH 7.0, 30°C, mutant enzyme L239F) [Feil 1997]; 22 s-1 for phenylglyoxylate (pH 7.0, 30°C, mutant enzyme L239W) [Feil 1997]; 25 s-1 for phenylpyruvate (pH 7.0, 30°C, mutant enzyme L239M/T245A) [Feil 1997]; 27 s-1 for 2-oxocaproate (pH 7.0, 30°C, mutant enzyme T245A) [Feil 1997]; 32 s-1 for oxo-tert-leucine (pH 7.0, 30°C, mutant enzyme T245A) [Feil 1997]; 51 s-1 for phenylpyruvate (pH 7.0, 30°C, mutant enzyme T245A) [Feil 1997]; 52 s-1 for oxo-tert-leucine (pH 7.0, 30°C, wild-type enzyme) [Feil 1997]; 92 s-1 for phenylglyoxylate (pH 7.0, 30°C, mutant enzyme G234V/G235D) [Feil 1997]; 100 s-1 for pyruvate (pH 7.0, 30°C, mutant enzyme L239M) [Feil 1997]; 150 s-1 for phenylglyoxylate (pH 7.0, 30°C, mutant enzyme L239M) [Feil 1997]; 210 s-1 for 2-oxoisocaproate (pH 7.0, 30°C, mutant enzyme T245A) [Feil 1997]; 320 s-1 for 2-oxocaproate (pH 7.0, 30°C, mutant enzyme L239F) [Feil 1997]
kcat in Weissella confusa: 340 s-1 for pyruvate (pH 7.0, 30°C, mutant enzyme G234V/G235D) [Feil 1997]; 350 s-1 for phenylpyruvate (pH 7.0, 30°C, mutant enzyme L239F) [Feil 1997]; 420 s-1 for 2-oxoisocaproate (pH 7.0, 30°C, mutant enzyme L239F) [Feil 1997]; 520 s-1 for phenylglyoxylate (pH 7.0, 30°C, mutant enzyme L239A) [Feil 1997]; 920 s-1 for 2-oxoisocaproate (pH 7.0, 30°C, mutant enzyme F236S) [Feil 1997]; 1000 s-1 for 2-oxoisocaproate (pH 7.0, 30°C, mutant enzyme F236V) [Feil 1997]; 2100 s-1 for 2-oxocaproate (pH 7.0, 30°C, mutant enzyme F236S) [Feil 1997]; 2400 s-1 for 2-oxoisocaproate (pH 7.0, 30°C, wild-type enzyme) [Feil 1997]; 2400 s-1 for 2-oxocaproate (pH 7.0, 30°C, mutant enzyme L239W) [Feil 1997]; 2500 s-1 for phenylpyruvate (pH 7.0, 30°C, mutant enzyme G234V/G235D) [Feil 1997]; 2500 s-1 for 2-oxoisocaproate (pH 7.0, 30°C, mutant enzyme G234V/G235D) [Feil 1997]; 3400 s-1 for 2-oxoisocaproate (pH 7.0, 30°C, mutant enzyme L239W) [Feil 1997]; 3500 s-1 for phenylpyruvate (pH 7.0, 30°C, mutant enzyme L239A) [Feil 1997]; 4100 s-1 for phenylpyruvate (pH 7.0, 30°C, mutant enzyme L239W) [Feil 1997]; 4400 s-1 for 2-oxoisocaproate (pH 7.0, 30°C, mutant enzyme L239A) [Feil 1997]; 5600 s-1 for 2-oxocaproate (pH 7.0, 30°C, mutant enzyme L239A) [Feil 1997]; 6400 s-1 for phenylpyruvate (pH 7.0, 30°C, mutant enzyme F236S) [Feil 1997]; 6900 s-1 for 2-oxocaproate (pH 7.0, 30°C, mutant enzyme F236V) [Feil 1997]; 7600 s-1 for 2-oxocaproate (pH 7.0, 30°C, mutant enzyme G234V/G235D) [Feil 1997]; 7900 s-1 for 2-oxocaproate (pH 7.0, 30°C, mutant enzyme L239M) [Feil 1997]; 11000 s-1 for phenylpyruvate (pH 7.0, 30°C, mutant enzyme L239M) [Feil 1997]; 13000 s-1 for 2-oxoisocaproate (pH 7.0, 30°C, mutant enzyme L239M) [Feil 1997]; 15000 s-1 for phenylpyruvate (pH 7.0, 30°C, mutant enzyme F236V) [Feil 1997]; 18000 s-1 for phenylglyoxylate (pH 7.0, 30°C, wild-type enzyme) [Feil 1997]
kcat/KM in Weissella confusa: 0.00013 mM-1 s-1 for pyruvate (pH 7.0, 30°C, mutant enzyme del I81/delK82/delN87/delP88) [Feil 1994]; 0.00021 mM-1 s-1 for pyruvate (pH 7.0, 30°C, mutant enzyme del I81/delK82) [Feil 1994]; 0.0038 mM-1 s-1 for pyruvate (pH 7.0, 30°C, mutant enzyme delK82) [Feil 1994]; 0.025 mM-1 s-1 for pyruvate (pH 7.0, 30°C, mutant enzyme del I81) [Feil 1994]; 0.035 mM-1 s-1 for 2-oxocaproate (pH 7.0, 30°C, mutant enzyme del I81) [Feil 1994]; 0.092 mM-1 s-1 for 4-methyl-2-oxopentanoate (pH 7.0, 30°C, mutant enzyme del I81) [Feil 1994]; 0.32 mM-1 s-1 for 2-oxocaproate (pH 7.0, 30°C, mutant enzyme del I81/delK82) [Feil 1994]; 0.6 mM-1 s-1 for pyruvate (pH 7.0, 30°C, mutant enzyme delN87) [Feil 1994]; 0.63 mM-1 s-1 for pyruvate (pH 7.0, 30°C, mutant enzyme delN87/delP88) [Feil 1994]; 0.68 mM-1 s-1 for 2-oxocaproate (pH 7.0, 30°C, mutant enzyme del I81/delK82/delN87/delP88) [Feil 1994]; 0.91 mM-1 s-1 for 4-methyl-2-oxopentanoate (pH 7.0, 30°C, mutant enzyme del I81/delK82/delN87/delP88) [Feil 1994]; 0.92 mM-1 s-1 for pyruvate (pH 7.0, 30°C, mutant enzyme delP88) [Feil 1994]; 1.4 mM-1 s-1 for phenylpyruvate (pH 7.0, 30°C, mutant enzyme del I81) [Feil 1994]; 1.8 mM-1 s-1 for 4-methyl-2-oxopentanoate (pH 7.0, 30°C, mutant enzyme del I81/delK82) [Feil 1994]; 8 mM-1 s-1 for 2-oxocaproate (pH 7.0, 30°C, mutant enzyme delK82) [Feil 1994]; 8.4 mM-1 s-1 for 4-methyl-2-oxopentanoate (pH 7.0, 30°C, mutant enzyme delK82) [Feil 1994]; 15 mM-1 s-1 for phenylpyruvate (pH 7.0, 30°C, mutant enzyme delK82) [Feil 1994]; 26 mM-1 s-1 for pyruvate (pH 7.0, 30°C, wild-type enzyme) [Feil 1994]; 160 mM-1 s-1 for 2-oxocaproate (pH 7.0, 30°C, mutant enzyme del L 83) [Feil 1994]; 380 mM-1 s-1 for 4-methyl-2-oxopentanoate (pH 7.0, 30°C, mutant enzyme del L 83) [Feil 1994]; 790 mM-1 s-1 for phenylpyruvate (pH 7.0, 30°C, mutant enzyme del I81/delK82) [Feil 1994]; 2200 mM-1 s-1 for 2-oxocaproate (pH 7.0, 30°C, mutant enzyme delN87) [Feil 1994]; 2900 mM-1 s-1 for 4-methyl-2-oxopentanoate (pH 7.0, 30°C, mutant enzyme delP88) [Feil 1994]; 4300 mM-1 s-1 for phenylpyruvate (pH 7.0, 30°C, mutant enzyme del I81/delK82/delN87/delP88) [Feil 1994]; 4300 mM-1 s-1 for phenylpyruvate (pH 7.0, 30°C, mutant enzyme del L 83) [Feil 1994]; 6300 mM-1 s-1 for phenylpyruvate (pH 7.0, 30°C, mutant enzyme delP88) [Feil 1994]; 8700 mM-1 s-1 for 2-oxocaproate (pH 7.0, 30°C, mutant enzyme delP88) [Feil 1994]; 16000 mM-1 s-1 for 4-methyl-2-oxopentanoate (pH 7.0, 30°C, mutant enzyme delN87) [Feil 1994]; 34000 mM-1 s-1 for 2-oxocaproate (pH 7.0, 30°C, mutant enzyme delN87/delP88) [Feil 1994]
kcat/KM in Weissella confusa: 36000 mM-1 s-1 for 4-methyl-2-oxopentanoate (pH 7.0, 30°C, wild-type enzyme) [Feil 1994]; 46000 mM-1 s-1 for phenylpyruvate (pH 7.0, 30°C, mutant enzyme delN87) [Feil 1994]; 190000 mM-1 s-1 for 4-methyl-2-oxopentanoate (pH 7.0, 30°C, mutant enzyme delN87/delP88) [Feil 1994]; 270000 mM-1 s-1 for phenylpyruvate (pH 7.0, 30°C, mutant enzyme delN87/delP88) [Feil 1994]; 280000 mM-1 s-1 for phenylpyruvate (pH 7.0, 30°C, wild-type enzyme) [Feil 1994]; 3300000 mM-1 s-1 for 2-oxocaproate (pH 7.0, 30°C, wild-type enzyme) [Feil 1994]; 0.00526 mM-1 s-1 for phenylglyoxylate (pH 7.0, 30°C, mutant enzyme F236V) [Feil 1997]; 0.01 mM-1 s-1 for pyruvate (pH 7.0, 30°C, mutant enzyme F236V) [Feil 1997]; 0.012 mM-1 s-1 for pyruvate (pH 7.0, 30°C, mutant enzyme L239A) [Feil 1997]; 0.0465 mM-1 s-1 for pyruvate (pH 7.0, 30°C, mutant enzyme L239W) [Feil 1997]; 0.0469 mM-1 s-1 for oxo-tert-leucine (pH 7.0, 30°C, mutant enzyme L239A) [Feil 1997]; 0.0684 mM-1 s-1 for phenylglyoxylate (pH 7.0, 30°C, mutant enzyme T245A) [Feil 1997]; 0.07 mM-1 s-1 for oxo-tert-leucine (pH 7.0, 30°C, mutant enzyme F236S) [Feil 1997]; 0.357 mM-1 s-1 for oxo-tert-leucine (pH 7.0, 30°C, mutant enzyme G234V/G235D) [Feil 1997]; 0.411 mM-1 s-1 for 2-oxocaproate (pH 7.0, 30°C, mutant enzyme L239M/T245A) [Feil 1997]; 0.654 mM-1 s-1 for pyruvate (pH 7.0, 30°C, mutant enzyme G234V/G235D) [Feil 1997]; 1.08 mM-1 s-1 for oxo-tert-leucine (pH 7.0, 30°C, mutant enzyme L239M) [Feil 1997]; 1.82 mM-1 s-1 for pyruvate (pH 7.0, 30°C, mutant enzyme F236S) [Feil 1997]; 2.97 mM-1 s-1 for phenylglyoxylate (pH 7.0, 30°C, mutant enzyme L239W) [Feil 1997]; 3.09 mM-1 s-1 for phenylpyruvate (pH 7.0, 30°C, mutant enzyme L239M/T245A) [Feil 1997]; 3.84 mM-1 s-1 for 2-oxoisocaproate (pH 7.0, 30°C, mutant enzyme L239M/T245A) [Feil 1997]; 5.88 mM-1 s-1 for pyruvate (pH 7.0, 30°C, mutant enzyme L239M) [Feil 1997]; 6.06 mM-1 s-1 for phenylglyoxylate (pH 7.0, 30°C, mutant enzyme L239F) [Feil 1997]; 6.13 mM-1 s-1 for phenylglyoxylate (pH 7.0, 30°C, mutant enzyme G234V/G235D) [Feil 1997]; 10 mM-1 s-1 for phenylglyoxylate (pH 7.0, 30°C, mutant enzyme L239M) [Feil 1997]; 13 mM-1 s-1 for phenylglyoxylate (pH 7.0, 30°C, mutant enzyme L239M/T245A) [Feil 1997]; 15 mM-1 s-1 for oxo-tert-leucine (pH 7.0, 30°C, mutant enzyme L239M/T245A) [Feil 1997]; 16 mM-1 s-1 for oxo-tert-leucine (pH 7.0, 30°C, mutant enzyme T245A) [Feil 1997]; 22.5 mM-1 s-1 for 2-oxocaproate (pH 7.0, 30°C, mutant enzyme T245A) [Feil 1997]; 25.7 mM-1 s-1 for pyruvate (pH 7.0, 30°C, wild-type enzyme) [Feil 1997]
kcat/KM in Weissella confusa: 32.8 mM-1 s-1 for phenylglyoxylate (pH 7.0, 30°C, mutant enzyme F236S) [Feil 1997]; 66.2 mM-1 s-1 for phenylpyruvate (pH 7.0, 30°C, mutant enzyme T245A) [Feil 1997]; 117 mM-1 s-1 for 2-oxoisocaproate (pH 7.0, 30°C, mutant enzyme T245A) [Feil 1997]; 133 mM-1 s-1 for oxo-tert-leucine (pH 7.0, 30°C, wild-type enzyme) [Feil 1997]; 158 mM-1 s-1 for phenylglyoxylate (pH 7.0, 30°C, mutant enzyme L239A) [Feil 1997]; 400 mM-1 s-1 for 2-oxoisocaproate (pH 7.0, 30°C, mutant enzyme F236V) [Feil 1997]; 677 mM-1 s-1 for 2-oxoisocaproate (pH 7.0, 30°C, mutant enzyme L239F) [Feil 1997]; 941 mM-1 s-1 for 2-oxocaproate (pH 7.0, 30°C, mutant enzyme L239F) [Feil 1997]; 1460 mM-1 s-1 for phenylpyruvate (pH 7.0, 30°C, mutant enzyme L239F) [Feil 1997]; 1530 mM-1 s-1 for 2-oxoisocaproate (pH 7.0, 30°C, mutant enzyme F236S) [Feil 1997]; 1880 mM-1 s-1 for phenylglyoxylate (pH 7.0, 30°C, wild-type enzyme) [Feil 1997]; 1920 mM-1 s-1 for 2-oxocaproate (pH 7.0, 30°C, mutant enzyme F236V) [Feil 1997]; 2190 mM-1 s-1 for phenylpyruvate (pH 7.0, 30°C, mutant enzyme L239A) [Feil 1997]; 2420 mM-1 s-1 for 2-oxocaproate (pH 7.0, 30°C, mutant enzyme L239W) [Feil 1997]; 2620 mM-1 s-1 for 2-oxoisocaproate (pH 7.0, 30°C, mutant enzyme L239W) [Feil 1997]; 2670 mM-1 s-1 for 2-oxocaproate (pH 7.0, 30°C, mutant enzyme L239A) [Feil 1997]; 2880 mM-1 s-1 for 2-oxocaproate (pH 7.0, 30°C, mutant enzyme F236S) [Feil 1997]; 5060 mM-1 s-1 for phenylpyruvate (pH 7.0, 30°C, mutant enzyme L239W) [Feil 1997]; 7330 mM-1 s-1 for 2-oxoisocaproate (pH 7.0, 30°C, mutant enzyme L239A) [Feil 1997]; 10000 mM-1 s-1 for phenylpyruvate (pH 7.0, 30°C, mutant enzyme F236V) [Feil 1997]; 28700 mM-1 s-1 for phenylpyruvate (pH 7.0, 30°C, mutant enzyme G234V/G235D) [Feil 1997]; 35800 mM-1 s-1 for 2-oxoisocaproate (pH 7.0, 30°C, wild-type enzyme) [Feil 1997]; 37600 mM-1 s-1 for 2-oxocaproate (pH 7.0, 30°C, mutant enzyme L239M) [Feil 1997]; 39100 mM-1 s-1 for 2-oxoisocaproate (pH 7.0, 30°C, mutant enzyme G234V/G235D) [Feil 1997]; 49200 mM-1 s-1 for phenylpyruvate (pH 7.0, 30°C, mutant enzyme F236S) [Feil 1997]; 76000 mM-1 s-1 for 2-oxocaproate (pH 7.0, 30°C, mutant enzyme G234V/G235D) [Feil 1997]; 203000 mM-1 s-1 for 2-oxoisocaproate (pH 7.0, 30°C, mutant enzyme L239M) [Feil 1997]; 224000 mM-1 s-1 for phenylpyruvate (pH 7.0, 30°C, mutant enzyme L239M) [Feil 1997]; 281000 mM-1 s-1 for phenylpyruvate (pH 7.0, 30°C, wild-type enzyme) [Feil 1997]; 3270000 mM-1 s-1 for 2-oxocaproate (pH 7.0, 30°C, wild-type enzyme) [Feil 1997]
Source tissue in Weissella confusa: culture condition (maximum specific and volume activities are found at the end of the exponential growth phase, during further fermentation enzyme activity declines rapidly and is no longer detectable after 15 h) [Schütte 1984]
Variants in Weissella confusa: del I81/delK82 (phenylpyruvate is the only substrate which is converted at a significant catalytic rate by the mutant enzyme. In the publication this mutant is referred to as Ile100ADELTA/Lys100BDELTA, according to the numbering system of the dogfish L-lactate dehydrogenase coenzyme loop region) [Feil 1994]; del I81/delK82/delN87/delP88 (specific modifications in catalytic rates and substrate recognition) [Feil 1994]; del L 83 (deletion mutant shows an altered substrate specificity. In the publication this mutant is referred to as Leu101DELTA, according to the numbering system of the dogfish L-lactate dehydrogenase coenzyme loop region) [Feil 1994]; delI81 (drastic reductions in the catalytic activity for all tested substrates. In the publication this mutant is referred to as Ile100ADELTA, according to the numbering system of the dogfish L-lactate dehydrogenase coenzyme loop region) [Feil 1994]; delK82 (drastic reductions in the catalytic activity for all tested substrates. In the publication this mutant is referred to as Lys100BDELTA, according to the numbering system of the dogfish L-lactate dehydrogenase coenzyme loop region) [Feil 1994]; delN87 (deletion mutant shows an altered substrate specificity. In the publication this mutant is referred to as Asn105ADELTA, according to the numbering system of the dogfish L-lactate dehydrogenase coenzyme loop region) [Feil 1994]; delN87/delP88 (for the deletion mutant enzyme 2-oxo carboxylic acids branched at C4 are better substrates than 2-oxocaproate, the substrate with the best kcat,/KM ratio known for the wild-type enzyme.The mutation results in a 5.2fold increased catalytic efficiency towards 4-methyl-2-oxopentanoate compared to the wild-type enzyme. In the publication this mutant is referred to as Asn105ADELTA/Pro105BDELTA, according to the numbering system of the dogfish L-lactate dehydrogenase coenzyme loop region) [Feil 1994]; delP88 (deletion mutant shows an altered substrate specificity. In the publication this mutant is referred to as Pro105BDELTA, according to the numbering system of the dogfish L-lactate dehydrogenase coenzyme loop region) [Feil 1994]; the coenzyme loop, a functional element which is essential for catalysis and substrate specificity, is modified in order to identify the residues involved in the catalytic reaction and substrate specificity [Feil 1994]; F236S (phenylpyruvate displays the largest kcat of the tested substrates. All kcat values, with the exception of phenylpyruvate, are reduced, but the relative acceptance of phenylglyoxylate is greatly increased) [Feil 1997]
Variants in Weissella confusa: F236V (decrease in the second-order rate constants for all tested substrates. The kcat values for the smaller substrates decrease drastically. Phenylpyruvate is the favourite substrate (2-oxocaproate is the favourite substrate of the wild-type enzyme)) [Feil 1997]; G234V/G235D (the second-order rate constant decreased for most substrates with the exception of pyruvate, which reacts 2.5times faster in the mutant enzyme than in the wild-type enzyme. The catalysis of 2-oxoisocaproate is unaffected) [Feil 1997]; L239A (shift of enzyme specificity towards the substrates branched at C3 corresponding to an increase in the turnover numbers for 2-oxoisocaproate) [Feil 1997]; L239F (slight decrease in the KM values for phenylglyoxylate combined with a dramatic decrease in the kcat values) [Feil 1997]; L239M (KM values of all substrates of the enzyme variant are very similar to those of the wild-type enzyme, large improvement in the kcat values of the C4-branched substrates 2-oxoisocaproate and phenylpyruvate, decrease in the turnover number of 2-oxocaproate (the substrate favoured by the wild-type enzyme). Whereas in the wild-type enzyme the second-order rate constant for 2-oxoisocaproate is only 1% of that for the unbranched substrate, in the mutant enzyme the rate constant of 2-oxocaproate is only 18% of that for 2-oxoisocaproate) [Feil 1997]; L239M/T245A (the catalytic rates are reduced by several orders of magnitude and the KM values shows at least a 100fold increase for most substrates (with the exception of phenylglyoxylate). With respect to L239M the substrate specificity shifts towards keto-tert-leucine and with respect to T245A 2-oxoisocaproate and phenylpyruvate are more favoured) [Feil 1997]; L239W (slight decrease in the KM values for phenylglyoxylate combined with a dramatic decrease in the kcat values) [Feil 1997]; T245A (the catalytic rates are reduced by several orders of magnitude, relative shift of substrate specificity for keto-tert-leucine of more than 17 000 compared with the 2-oxocaproate (kcat/KM)) [Feil 1997]
Subunits in Weissella confusa: tetramer (4 * 33000, SDS-PAGE) [Schütte 1984]; homotetramer (4 * 33000) [Niefind 1995]
Molecular weight in Weissella confusa: 33000 Da (4 * 33000, SDS-PAGE) [Schütte 1984]; 125000 Da (gel filtration) [Schütte 1984]; 33000 Da (4 * 33000) [Niefind 1995]
pH optimum in Weissella confusa: 7 (reduction of 2-oxoisocaproate) [Schütte 1984]; 8-8.5 (dehydrogenation of L-2-hydroxyisocaproate) [Schütte 1984]; 7 (assay at) [Feil 1994]
Temperature optimum in Weissella confusa: 30 °C (assay at) [Schütte 1984, Feil 1994]; 50 °C [Schütte 1984]
Temperature range in Weissella confusa: 30-50 °C (the maximal temperature is around 50°C. At this temperature the reaction proceeded at about 3fold increase of the rate compared to 30°C) [Schütte 1984]
pI in Weissella confusa: 5.06 (calculated from sequence) [Bao 2007]
pH stability in Weissella confusa: 5.5-9 (4°C, 24 h, stable) [Schütte 1984]; 6.5 (4°C, 6 months, concentrated enzyme solutions, 10% loss of activity) [Schütte 1984]
Thermal stability in Weissella confusa: 40 °C (1 h, stable up to) [Schütte 1984]; the thermal denaturation of the enzyme is studied by Differential Scanning Calorimetry and Circular Dichroism spectroscopy. The thermal denaturation is pH dependent. The thermal denaturation is irreversible and the T(m) is dependent on the scan-rate. Stabilizing effect of NADH binding. The denaturation process of L-HicDH is kinetically determined [Bao 2007]; 52 °C (heat capacity function of the enzyme shows a single peak with the T(m) values between 52.14° C and 55.89°C at pH 7.0 at different scan rates) [Bao 2007]
Storage in Weissella confusa: 4°C, pH 6.5, concentrated enzyme solution, 10% loss of activity after 6 months [Schütte 1984]
Crystal structure in Weissella confusa: recombinant enzyme is crystallized with ammonium sulfate as precipitant in the presence of NAD+. The crystals belong to the trigonal space group P3(2)21, with a = 135.9 A and c = 205.9 A, and diffract X-rays to 2.2 A resolution [Niefind 1995]
Cloning in Weissella confusa: the L-HicDH gene is expressed under control of phage lambda Leftward and rightward promoters in Escherichia coli up to 35% of total cell protein. The enzyme produced under these conditions exhibits full specific activity and is found exclusively in soluble form [Lerch 1989]; high level expression of hexahistidine-tagged enzyme [Chatterjee 2005]
Purification in Weissella confusa: single-step purification of hexahistidine-tagged enzyme. The tag removal is accomplished by a derivative of recombinant tobacco etch virus protease [Chatterjee 2005]
Application in Weissella confusa: synthesis (the enzyme can be applied in an industrial process for the production of L-amino acids) [Lerch 1989]
Names used in Weissella confusa: L-2-hydroxyisocaproate dehydrogenase [Schütte 1984, Feil 1994, Niefind 1995, Chatterjee 2005, Bao 2007]; L-HicDH [Feil 1994, Lerch 1989, Niefind 1995, Feil 1997, Bao 2007]; L-2-hydroxyacid dehydrogenase [Lerch 1989]; L-hydroxyisocaproate dehydrogenase [Feil 1997]

References:
[Schütte 1984] Schütte, W.; Hummel, W.; Kula, M.R. L-2-Hydroxyisocaproate dehydrogenase - A new enzyme from Lactobacillus confusus for the stereospecific reduction of 2-ketocarboxylic acids (1984), Appl. Microbiol. Biotechnol., 19, 167-176.
[Feil 1994] Feil, I.K.; Lerch, H.P.; Schomburg, D. Deletion variants of L-hydroxyisocaproate dehydrogenase. Probing substrate specificity (1994), Eur. J. Biochem., 223, 857-863.
[Lerch 1989] Lerch, H.P.; Frank, R.; Collins, J. Cloning, sequencing and expression of the L-2-hydroxyisocaproate dehydrogenase-encoding gene of Lactobacillus confusus in Escherichia coli (1989), Gene, 83, 263-270.
[Niefind 1995] Niefind, K.; Hecht, H.J.; Schomburg, D. Crystal structure of L-2-hydroxyisocaproate dehydrogenase from Lactobacillus confusus at 2.2 A resolution. An example of strong asymmetry between subunits (1995), J. Mol. Biol., 251, 256-281.
[Feil 1997] Feil, I.K.; Hendle, J.; Schomburg, D. Modified substrate specificity of L-hydroxyisocaproate dehydrogenase derived from structure-based protein engineering (1997), Protein Eng., 10, 255-262.
[Chatterjee 2005] Chatterjee, S.; Schoepe, J.; Lohmer, S.; Schomburg, D. High level expression and single-step purification of hexahistidine-tagged L-2-hydroxyisocaproate dehydrogenase making use of a versatile expression vector set (2005), Protein Expr. Purif., 39, 137-143.
[Bao 2007] Bao, L.; Chatterjee, S.; Lohmer, S.; Schomburg, D. An irreversible and kinetically controlled process: thermal induced denaturation of L-2-hydroxyisocaproate dehydrogenase from Lactobacillus confusus (2007), Protein J., 26, 143-151.